Organism: Pyrobaculum aerophilum (strain ATCC 51768 / DSM 7523 / JCM 9630 / CIP 104966 / NBRC 100827 / IM2)

Sub-pathway: chorismate from D-erythrose 4-phosphate and phosphoenolpyruvate
Step 2 of 7: 3-dehydroquinate synthase, gene aroB (PAE1926), UniProt Q8ZW80, EC 4.2.3.4
  7-phospho-2-dehydro-3-deoxy-D-arabino-heptonate = 3-dehydroquinate + phosphate [RHEA:21968]
  Cofactors: NAD(+), Co(2+), Zn(2+)
  Location: Cytoplasm
  Function: Catalyzes the conversion of 3-deoxy-D-arabino-heptulosonate 7-phosphate (DAHP) to dehydroquinate (DHQ).
  Evidence for the pathway: by sequence model
Step 3 of 7: 3-dehydroquinate dehydratase, gene aroD (PAE1960), UniProt Q8ZW59, EC 4.2.1.10
  3-dehydroquinate = 3-dehydroshikimate + H2O [RHEA:21096]
  Function: Involved in the third step of the chorismate pathway, which leads to the biosynthesis of aromatic amino acids. Catalyzes the cis-dehydration of 3-dehydroquinate (DHQ) and introduces the first double bond of the aromatic ring to yield 3-dehydroshikimate.
  Evidence for the pathway: by sequence model
Step 4 of 7: Shikimate dehydrogenase (NADP(+)), gene aroE (PAE1913), UniProt Q8ZW89, EC 1.1.1.25
  shikimate + NADP(+) = 3-dehydroshikimate + NADPH + H(+) [RHEA:17737]
  Function: Involved in the biosynthesis of the chorismate, which leads to the biosynthesis of aromatic amino acids. Catalyzes the reversible NADPH linked reduction of 3-dehydroshikimate (DHSA) to yield shikimate (SA).
  Evidence for the pathway: by sequence model
Step 7 of 7: Chorismate synthase, gene aroC (PAE1912), UniProt Q8ZW90, EC 4.2.3.5
  5-O-(1-carboxyvinyl)-3-phosphoshikimate = chorismate + phosphate [RHEA:21020]
  Cofactors: FMNH2
  Evidence for the pathway: by sequence model

Pathway: chorismate biosynthesis (metabolic intermediate biosynthesis) in Pyrobaculum aerophilum (strain ATCC 51768 / DSM 7523 / JCM 9630 / CIP 104966 / NBRC 100827 / IM2).
